MNXR117747: 3-oxo-24-(isopropanoate)-cholest-4,24-dien-26-oyl-CoA hydrolase

Reaction: 3-oxo-24-(isopropanoyl)-cholest-4,24-dien-26-oyl-CoA + H2O = propanoyl-CoA + 3,24-dioxo-cholest-4-en-26-oate
Mass and charge balanced.
EC numbers: 3.1.2; 3.1.2.-

The same reaction in each source database:
- MetaCyc RXN-12781 (3-oxo-24-(isopropanoate)-cholest-4,24-dien-26-oyl-CoA hydrolase): 3-oxo-24-(isopropanoyl)-cholest-4,24-dien-26-oyl-CoA + H2O => 3,24-dioxo-cholest-4-en-26-oate + propanoyl-CoA
- ModelSEED rxn23177 (3-oxo-24-(isopropanoate)-cholest-4,24-dien-26-oyl-CoA hydrolase; RXN-12781.c): H2O + 3-oxo-24-(isopropanoyl)-cholest-4,24-dien-26-oyl-CoA = Propionyl-CoA + 3,24-dioxo-cholest-4-en-26-oate
